Pathway: 1-deoxy-D-xylulose 5-phosphate biosynthesis
Organism: Burkholderia pseudomallei (strain 1710b)

Class: Metabolic intermediate biosynthesis

Sub-pathway: 1-deoxy-D-xylulose 5-phosphate from D-glyceraldehyde 3-phosphate and pyruvate
Step 1 of 1: 1-deoxy-D-xylulose-5-phosphate synthase, gene dxs (BURPS1710b_A0842), UniProt Q3JKA3, EC 2.2.1.7
  D-glyceraldehyde 3-phosphate + pyruvate + H(+) = 1-deoxy-D-xylulose 5-phosphate + CO2 [RHEA:12605]
  Cofactors: Mg(2+), thiamine diphosphate
  Evidence for the pathway: by sequence model
